Organism: Prochlorococcus marinus (strain MIT 9312)

Sub-pathway: 5-formamido-1-(5-phospho-D-ribosyl)imidazole-4-carboxamide from 5-amino-1-(5-phospho-D-ribosyl)imidazole-4-carboxamide (10-formyl THF route)
Step 1 of 1: Bifunctional purine biosynthesis protein PurH, gene purH (PMT9312_0268), UniProt Q31CR6, EC 2.1.2.3, 3.5.4.10
  (6R)-10-formyltetrahydrofolate + 5-amino-1-(5-phospho-beta-D-ribosyl)imidazole-4-carboxamide = 5-formamido-1-(5-phospho-D-ribosyl)imidazole-4-carboxamide + (6S)-5,6,7,8-tetrahydrofolate [RHEA:22192]
  IMP + H2O = 5-formamido-1-(5-phospho-D-ribosyl)imidazole-4-carboxamide [RHEA:18445]
  Evidence for the pathway: by sequence model

Sub-pathway: IMP from 5-formamido-1-(5-phospho-D-ribosyl)imidazole-4-carboxamide
Step 1 of 1: Bifunctional purine biosynthesis protein PurH, gene purH (PMT9312_0268), UniProt Q31CR6, EC 2.1.2.3, 3.5.4.10
  (6R)-10-formyltetrahydrofolate + 5-amino-1-(5-phospho-beta-D-ribosyl)imidazole-4-carboxamide = 5-formamido-1-(5-phospho-D-ribosyl)imidazole-4-carboxamide + (6S)-5,6,7,8-tetrahydrofolate [RHEA:22192]
  IMP + H2O = 5-formamido-1-(5-phospho-D-ribosyl)imidazole-4-carboxamide [RHEA:18445]
  Evidence for the pathway: by sequence model

Sub-pathway: N(2)-formyl-N(1)-(5-phospho-D-ribosyl)glycinamide from N(1)-(5-phospho-D-ribosyl)glycinamide (formate route)
Step 1 of 1: Formate-dependent phosphoribosylglycinamide formyltransferase, gene purT (PMT9312_1014), UniProt Q31AM1, EC 6.3.1.21
  N(1)-(5-phospho-beta-D-ribosyl)glycinamide + formate + ATP => N(2)-formyl-N(1)-(5-phospho-beta-D-ribosyl)glycinamide + ADP + phosphate + H(+) [RHEA:24829]
  Evidence for the pathway: by sequence model

Sub-pathway: 5-amino-1-(5-phospho-D-ribosyl)imidazole from N(2)-formyl-N(1)-(5-phospho-D-ribosyl)glycinamide
Step 1 of 2: Phosphoribosylformylglycinamidine synthase subunit PurL, gene purL (PMT9312_0003), UniProt Q31DI1, EC 6.3.5.3
  N(2)-formyl-N(1)-(5-phospho-beta-D-ribosyl)glycinamide + L-glutamine + ATP + H2O = 2-formamido-N(1)-(5-O-phospho-beta-D-ribosyl)acetamidine + L-glutamate + ADP + phosphate + H(+) [RHEA:17129]
  Location: Cytoplasm
  Function: Part of the phosphoribosylformylglycinamidine synthase complex involved in the purines biosynthetic pathway. Catalyzes the ATP-dependent conversion of formylglycinamide ribonucleotide (FGAR) and glutamine to yield formylglycinamidine ribonucleotide (FGAM) and glutamate. The FGAM synthase complex is composed of three subunits. PurQ produces an ammonia molecule by converting glutamine to glutamate. PurL transfers the ammonia molecule to FGAR to form FGAM in an ATP-dependent manner. PurS interacts with PurQ and PurL and is thought to assist in the transfer of the ammonia molecule from PurQ to PurL.
  Evidence for the pathway: by sequence model
Step 1 of 2: Phosphoribosylformylglycinamidine synthase subunit PurQ, gene purQ (PMT9312_0788), UniProt Q31B97, EC 6.3.5.3, 3.5.1.2
  N(2)-formyl-N(1)-(5-phospho-beta-D-ribosyl)glycinamide + L-glutamine + ATP + H2O = 2-formamido-N(1)-(5-O-phospho-beta-D-ribosyl)acetamidine + L-glutamate + ADP + phosphate + H(+) [RHEA:17129]
  L-glutamine + H2O = L-glutamate + NH4(+) [RHEA:15889]
  Location: Cytoplasm
  Function: Part of the phosphoribosylformylglycinamidine synthase complex involved in the purines biosynthetic pathway. Catalyzes the ATP-dependent conversion of formylglycinamide ribonucleotide (FGAR) and glutamine to yield formylglycinamidine ribonucleotide (FGAM) and glutamate. The FGAM synthase complex is composed of three subunits. PurQ produces an ammonia molecule by converting glutamine to glutamate. PurL transfers the ammonia molecule to FGAR to form FGAM in an ATP-dependent manner. PurS interacts with PurQ and PurL and is thought to assist in the transfer of the ammonia molecule from PurQ to PurL.
  Evidence for the pathway: by sequence model
Step 2 of 2: Phosphoribosylformylglycinamidine cyclo-ligase, gene purM (PMT9312_1681), UniProt Q318F3, EC 6.3.3.1
  2-formamido-N(1)-(5-O-phospho-beta-D-ribosyl)acetamidine + ATP = 5-amino-1-(5-phospho-beta-D-ribosyl)imidazole + ADP + phosphate + H(+) [RHEA:23032]
  Location: Cytoplasm
  Evidence for the pathway: by sequence model

Pathway: IMP biosynthesis via de novo pathway (purine metabolism) in Prochlorococcus marinus (strain MIT 9312).
